Blockade of secretory vesicle biogenesis provides a therapeutic strategy for targeting cancer
The cancer-associated secretory phenotype: a new frontier in targeted therapeutics. Xiaochao Tan, et al. J Clin Invest. 2024 Sep 3;134(17). PMC11364386, F1

(A) Phosphatidylinositol-4-phosphate (PI4P) is the Golgi membrane insertion site for Golgi phosphoprotein 3 (GOLPH3), a pivotal regulator of Golgi membrane dynamics and vesicle biogenesis. Golgi PI4P is generated by two Golgi-localized phosphatidylinositol 4-kinases (PI4Ks): PI4KIIIβ and PI4KIIα. PI4K antagonists block PI4P synthesis and impair secretion. (B) Golgi scaffold GOLIM4 recruits effectors of vesicle biogenesis (GOLPH3) and cargo sorting (ATP2C1) to activate secretion. GOLIM4 is degraded by manganese (Mn), resulting in diminished secretion. (C) P53 loss increased the expression levels of the Golgi scaffold GRASP55. GOLGIN45 is a client of GRASP55 and generates a protein complex that promotes vesicle biogenesis. GRASPIN disrupts the interaction between GRASP55 and GOLGIN45. (D) The Golgi scaffold PAQR11 is induced upon the loss of P53. PAQR11 promotes the secretion of PLAU, which functions in an autocrine manner by binding to the PLAU receptor (PLAUR). Activated PLAUR, in turn, promotes the expression of PAQR11. PLAUR inhibitor (PLAURi) prevents the binding of secreted PLAU to PLAUR, effectively terminating an autocrine signaling pathway that drives secretion

Candidate Homo sapiens genes, from OCR of the figure and alias matching: ATP2C1, GOLIM4, GOLPH3, PLAUR, PLAU
